NOP56 (NOP56 ribonucleoprotein homolog (yeast))
Signalling relations curated in SPIKE. Organism: Homo sapiens.

Interacts with: MED19 (Y2H) [PMID 17145710]; TAF9 (IP) [PMID 16713569]